# hypothetical protein (PA2106)

Organism: Pseudomonas aeruginosa PAO1
Location: Cytoplasmic
General function: tRNA aminoacylation, alanyl-tRNA aminoacylation
Specific function: ligase activity, forming aminoacyl-tRNA and related compounds, nucleic acid binding, alanine-tRNA ligase activity, nucleotide binding, ATP binding

## Gene Ontology
Function: ligase activity, forming aminoacyl-tRNA and related compounds; nucleic acid binding; alanine-tRNA ligase activity; nucleotide binding; ATP binding
Process: tRNA aminoacylation; alanyl-tRNA aminoacylation